unm_tx216 (ZFIN:ZDB-GENE-070117-444)
Organism: Danio rerio
Type: Gene Ontology causal activity model

Annotated activities:
- ZDB-GENE-070117-444 acts causally upstream of or within developmental pigmentation [mutant phenotype: PMID 9007256]